MNXR175109: xenobiotic-transporting ATPase

Reaction: 6'''-deamino-6'''-oxoneomycin C [side 1] + H(+) [side 2] + ADP [side 2] + phosphate [side 2] = 6'''-deamino-6'''-oxoneomycin C [side 2] + ATP [side 2] + H2O [side 2]
Mass and charge balanced. Transport between compartments.
EC numbers: 3.6.3.44 (Transferred entry: 7.6.2.2)

The same reaction in each source database:
- ModelSEED rxn18807 (xenobiotic-transporting ATPase; 3.6.3.44-RXN.ce.metaexp.CPD-14167_CPD-14167; ATP phosphohydrolase (steroid-exporting); ATP phosphohydrolase (xenobiotic-exporting); MDR protein; P-glycoprotein; PDR protein; multidrug-resistance protein; pleiotropic-drug-resistance protein; steroid-transporting ATPase): H2O [inside] + ATP [inside] + 6'''-Deamino-6'''-dehydro-6'''-oxoneomycin C [inside] = ADP [inside] + Phosphate [inside] + H+ [inside] + 6'''-Deamino-6'''-dehydro-6'''-oxoneomycin C [outside]
